A glycan

## Properties
- Mass: 365.3 (PP-Und)
- Composition: (Glc)1 (GlcNAc)1 (PP-Und)1

## Reactions
- UDP-D-glucose + N-Acetyl-D-glucosaminyldiphosphoundecaprenol <=> UDP + this glycan (R06062, EC 2.4.1.188)

The glycan described above: beta-D-Glucosyl-1,4-N-acetyl-D-glucosaminyldiphosphoundecaprenol
KEGG glycan G10501
Also called: (Glc)1 (GlcNAc)1 (PP-Und)1

## Comment
- Same as: C04830

## Cross-references
- GlyTouCan: G73545YE
- JCGGDB: JCGG-STR009624
